Organism: Escherichia coli K-12 MG1655
EC: 2.7.7.65
General function: Signal transduction mechanisms
Specific function: Part of a 2 protein system that seems to be dedicated to regulate transcription of csgD. The CsdG protein in turn regulates expression of adhesive curli fimbriae genes csgEFG, csgBAC/ymaD and adrA (yaic). Activity of this protein is antagonized by the phosphodiesterase Gmr (YciR). In vitro has weak diguanylate cyclase activity. Cyclic-di-GMP is a second messenger which controls cell surface-associated traits in bacteria

Metabolites
Cyclic di-3',5'-guanylate; Guanosine triphosphate; Pyrophosphate

Gene Ontology
Function: catalytic activity; kinase activity; molecular transducer activity; protein histidine kinase activity; protein kinase activity; signal transducer activity; transferase activity; transferase activity, transferring phosphorus-containing groups; two-component sensor activity
Process: biological regulation; regulation of biological process; regulation of cellular process; regulation of gene expression; regulation of macromolecule metabolic process; regulation of metabolic process; regulation of transcription; regulation of transcription, DNA-dependent; signal transduction; signal transmission; signaling process; two-component signal transduction system (phosphorelay)

References
PMID 9097039, PMID 9278503, PMID 16738553, PMID 19332833, PMID 17010156

Protein: Probable diguanylate cyclase YdaM (ydaM, b1341, UniProt P77302); also called DGC